INA: innate immunity interactions
Curated in InnateDB. Organism: Homo sapiens.

- STAU1 interacts with INA (physical association). tandem affinity purification, epithelial cell, embryonic kidney cell line, PMID 16049941; affinity chromatography technology, PMID 23125841